Phosphatidylglycerols
Homo sapiens, Comparative Toxicogenomics Database, MeSH D010715

Effects on cell and tissue processes:
- [mono-(2-ethylhexyl)phthalate affects glycerophospholipid biosynthetic process] which affects the abundance of Phosphatidylglycerols, in Placenta, Trophoblasts, Cells, Cultured (PMID 30810372)
- [2-chloroethyl ethyl sulfide affects lipid biosynthetic process] which results in increased abundance of Phosphatidylglycerols, in Bronchi, Epithelial Cells, Cell Line, Transformed (PMID 36106344)
- [Aerosols affects membrane raft organization] which results in decreased abundance of Phosphatidylglycerols, in A549 Cells, Membrane Microdomains (PMID 33469865)
- Nicotine inhibits the reaction [[Aerosols affects membrane raft organization] which results in decreased abundance of Phosphatidylglycerols], in A549 Cells, Membrane Microdomains (PMID 33469865)
- [ortho-topolin riboside affects phosphatidylglycerol metabolic process] which affects the abundance of Phosphatidylglycerols, in Lung, Cell Line, Tumor (PMID 35066937)
- [ortho-topolin riboside affects phosphatidylglycerol metabolic process] which results in decreased abundance of Phosphatidylglycerols, in A549 Cells (PMID 35066937)
- [ortho-topolin riboside affects phosphatidylglycerol metabolic process] which results in decreased abundance of Phosphatidylglycerols, in Lung, Cell Line (PMID 35066937)
- [ortho-topolin riboside affects phosphatidylglycerol metabolic process] which results in increased abundance of Phosphatidylglycerols, in A549 Cells (PMID 35066937)
